4-Amino-2-hydroxylamino-6-nitrotoluene (cpd15109) in ModelSEED biochemistry

formula C7H9N3O3, charge 0, mass 183.0; SMILES Cc1c(NO)cc(N)cc1[N+](=O)[O-]; InChIKey VQMWRUKXHJGSIE-UHFFFAOYSA-N

KEGG C16403

Formed in:
- NADPH + H+ + 2,4-Dihydroxylamino-6-nitrotoluene => H2O + NADP + 4-Amino-2-hydroxylamino-6-nitrotoluene (rxn07806, EC 1.7.1.-)
- 2 NADH + 2 H+ + 4-Amino-2,6-dinitrotoluene => H2O + 2 NAD + 4-Amino-2-hydroxylamino-6-nitrotoluene (rxn07837, EC 1.7.1.-)
Consumed in:
- 4-Amino-2-hydroxylamino-6-nitrotoluene <=> 2,4-Diamino-6-nitrotoluene (rxn07839)